Left side:
- L-allo-threonine [L-allothreonine zwitterion]: CHEBI:58585; formula C4H9NO3, charge 0; SMILES C[C@H](O)[C@H]([NH3+])C(=O)[O-]
- NADP(+) [NADP(3−)]: CHEBI:58349; formula C21H25N7O17P3, charge -3; SMILES NC(=O)c1ccc[n+]([C@@H]2O[C@H](COP(=O)([O-])OP(=O)([O-])OC[C@H]3O[C@@H](n4cnc5c(N)ncnc54)[C@H](OP(=O)([O-])[O-])[C@@H]3O)[C@@H](O)[C@H]2O)c1
Right side:
- (2S)-2-amino-3-oxobutanoate [L-2-amino-3-oxobutanoic acid zwitterion]: CHEBI:78948; formula C4H7NO3, charge 0; SMILES CC(=O)[C@H]([NH3+])C(=O)[O-]
- NADPH [NADPH(4−)]: CHEBI:57783; formula C21H26N7O17P3, charge -4; SMILES NC(=O)C1=CN([C@@H]2O[C@H](COP(=O)([O-])OP(=O)([O-])OC[C@H]3O[C@@H](n4cnc5c(N)ncnc54)[C@H](OP(=O)([O-])[O-])[C@@H]3O)[C@@H](O)[C@H]2O)C=CC1
- H(+) [hydron]: CHEBI:15378; formula H, charge 1; SMILES [H+]
Reaction SMILES (left to right): C[C@H](O)[C@H]([NH3+])C(=O)[O-].NC(=O)C1=CC=C[N+]([C@@H]2O[C@H](COP(=O)([O-])OP(=O)([O-])OC[C@H]3O[C@@H](N4C=NC5=C4N=CN=C5N)[C@H](OP(=O)([O-])[O-])[C@@H]3O)[C@@H](O)[C@H]2O)=C1>>CC(=O)[C@H]([NH3+])C(=O)[O-].NC(=O)C1=CN([C@@H]2O[C@H](COP(=O)([O-])OP(=O)([O-])OC[C@H]3O[C@@H](N4C=NC5=C4N=CN=C5N)[C@H](OP(=O)([O-])[O-])[C@@H]3O)[C@@H](O)[C@H]2O)C=CC1.[H+]
Status: approved, chemically balanced.

Enzymes curated in Swiss-Prot (7 proteins, 7 organisms):
- Escherichia coli (strain K12): ydfG, NADP-dependent 3-hydroxy acid dehydrogenase YdfG (P39831; experimental; PMID:12535615)
- Saccharomyces cerevisiae (strain ATCC 204508 / S288c) (Baker's yeast): YMR226C, NADP-dependent 3-hydroxy acid dehydrogenase (Q05016; experimental; PMID:12535615)
- Escherichia coli O157:H7: ydfG, NADP-dependent 3-hydroxy acid dehydrogenase YdfG (Q8X505; by similarity)
- Escherichia coli O6:H1 (strain CFT073 / ATCC 700928 / UPEC): ydfG, NADP-dependent 3-hydroxy acid dehydrogenase YdfG (Q8FHD2; by similarity)
- Salmonella typhi: ydfG, NADP-dependent 3-hydroxy acid dehydrogenase YdfG (P69935; by similarity)
- Salmonella typhimurium (strain LT2 / SGSC1412 / ATCC 700720): ydfG, NADP-dependent 3-hydroxy acid dehydrogenase YdfG (P69936; by similarity)
- Shigella flexneri: ydfG, NADP-dependent 3-hydroxy acid dehydrogenase YdfG (Q83RE8; by similarity)

Literature: PMID:12535615

These participants make up RHEA:30055: L-allo-threonine + NADP(+) = (2S)-2-amino-3-oxobutanoate + NADPH + H(+)
Cross-references: EcoCyc RXN-16000; MetaCyc RXN-16000; KEGG R10851
Comment: RHEA:30055 part of RHEA:43524
